Protein lipoylation via exogenous pathway in Bos taurus (Bovine)

Class: Protein modification

Sub-pathway: protein N(6)-(lipoyl)lysine from lipoate
Step 2 of 2: Lipoyl amidotransferase LIPT1, mitochondrial, gene LIPT1, UniProt O46419, EC 2.3.1.200, 2.3.1.-
  N(6)-[(R)-lipoyl]-L-lysyl-[glycine-cleavage complex H protein] + L-lysyl-[lipoyl-carrier protein] => L-lysyl-[glycine-cleavage complex H protein] + N(6)-[(R)-lipoyl]-L-lysyl-[lipoyl-carrier protein] [RHEA:16413]
  (R)-lipoyl-5'-AMP + L-lysyl-[lipoyl-carrier protein] = N(6)-[(R)-lipoyl]-L-lysyl-[lipoyl-carrier protein] + AMP + 2 H(+) [RHEA:20473] PMID:17570395, PMID:8206978
  Regulation: Inhibited by lipoyl-AMP analogs including hexanoyl-, octanoyl- and decanoyl-AMP.
  Location: Mitochondrion
  Function: Lipoyl amidotransferase that catalyzes the transfer of lipoyl moieties from lipoyl-protein H of the glycine cleavage system (lipoyl-GCSH) to E2 subunits of the pyruvate dehydrogenase complex (PDCE2). Unable to catalyze the transfer of octanoyl from octanoyl-GCSH to PDCE2 (By similarity). In vitro, it is also able to catalyze the transfer of the lipoyl group from lipoyl-AMP to the specific lysine residue of lipoyl domains of lipoate-dependent enzymes but this reaction may not be physiologically relevant (Probable) (PubMed:8206978).
